Sister chromatid gene conversion is a prominent double-strand break repair pathway in mammalian cells
Sister chromatid gene conversion is a prominent double-strand break repair pathway in mammalian cells. Roger D. Johnson, et al. EMBO J. 2000 Jul 3;19(13):3398-3407. PMC313931, F5

Fig. 5. Model for the generation of sister chromatid gene conversion events. LTGC and LTGC/NHEJ events can be initiated by strand invasion of the broken S2neo gene into the 3′ neo gene on the sister chromatid, with repair synthesis primed by the invading end. (A) In an LTGC event, repair synthesis continues into the downstream S2neo gene and is followed by homologous annealing of the newly synthesized strand to the end of the broken chromatid. (B) In an LTGC/NHEJ event, repair synthesis terminates downstream of the neo+ gene and is followed by NHEJ of the newly synthesized strand to the end of the broken chromatid. See text for details.
